licochalcone E
Homo sapiens, Comparative Toxicogenomics Database, MeSH C520147

Licochalcone E results in decreased expression of protein:
- BCL2, STAT6, TXNRD1 (PMID 35092341)

Licochalcone E results in increased expression of protein:
- BAX, NFE2L2 (PMID 35092341)

Licochalcone E results in decreased expression of mRNA:
- STAT6, TXNRD1 (PMID 35092341)

Licochalcone E results in increased cleavage of protein:
- CASP3 (PMID 35092341)

Licochalcone E results in increased expression of mRNA:
- NFE2L2 (PMID 35092341)

Interactions in context:
- NFE2L2 promotes the reaction [licochalcone E results in decreased expression of STAT6 mRNA] (PMID 35092341)
- NFE2L2 promotes the reaction [licochalcone E results in decreased expression of STAT6 protein] (PMID 35092341)
- TXNRD1 inhibits the reaction [licochalcone E results in increased expression of NFE2L2 mRNA] (PMID 35092341)
- TXNRD1 inhibits the reaction [licochalcone E results in increased expression of NFE2L2 protein] (PMID 35092341)
- TXNRD1 inhibits the reaction [licochalcone E results in decreased expression of STAT6 mRNA] (PMID 35092341)
- TXNRD1 inhibits the reaction [licochalcone E results in decreased expression of STAT6 protein] (PMID 35092341)
- TXNRD1 protein inhibits the reaction [licochalcone E results in decreased expression of STAT6 mRNA] (PMID 35092341)

Effects on cell and tissue processes:
- licochalcone E results in increased negative regulation of cell migration, in Cell Line, Tumor, Brain (PMID 35092341)
- licochalcone E results in increased negative regulation of cell population proliferation, in Cell Line, Tumor, Brain (PMID 35092341)
- NFE2L2 protein promotes the reaction [licochalcone E results in increased negative regulation of cell population proliferation], in Cell Line, Tumor, Brain (PMID 35092341)
- STAT6 protein inhibits the reaction [licochalcone E results in increased negative regulation of cell population proliferation], in Cell Line, Tumor, Brain (PMID 35092341)
- TXNRD1 protein inhibits the reaction [licochalcone E results in increased negative regulation of cell population proliferation], in Cell Line, Tumor, Brain (PMID 35092341)
- licochalcone E results in increased positive regulation of apoptotic process, in Cell Line, Tumor, Brain (PMID 35092341)
